Pectin degradation in Citrus sinensis (Sweet orange) (Citrus aurantium var. sinensis)

Class: Glycan metabolism

Sub-pathway: 2-dehydro-3-deoxy-D-gluconate from pectin
Step 1 of 5: Pectinesterase 3, UniProt P83948, EC 3.1.1.11
  [(1->4)-alpha-D-galacturonosyl methyl ester](n) + n H2O = [(1->4)-alpha-D-galacturonosyl](n) + n methanol + n H(+) [RHEA:22380] PMID:9821684
  Location: Secreted, cell wall
  Function: Acts in the modification of cell walls via demethylesterification of cell wall pectin.
Step 1 of 5: Pectinesterase 1, gene PECS-1.1, UniProt O04886, EC 3.1.1.11
  [(1->4)-alpha-D-galacturonosyl methyl ester](n) + n H2O = [(1->4)-alpha-D-galacturonosyl](n) + n methanol + n H(+) [RHEA:22380]
  Location: Secreted, cell wall
Step 1 of 5: Pectinesterase 2, gene PECS-2.1, UniProt O04887, EC 3.1.1.11
  [(1->4)-alpha-D-galacturonosyl methyl ester](n) + n H2O = [(1->4)-alpha-D-galacturonosyl](n) + n methanol + n H(+) [RHEA:22380]
  Location: Secreted, cell wall
  Function: Acts in the modification of cell walls via demethylesterification of cell wall pectin.
